ZNF239: pathway-derived functional interactions
Reactome functional interaction network. Organism: Homo sapiens.

- ZNF239 is acted on by [expression control] MAX, MYC.